MNXR203510: reaction in the MetaNetX namespace

Reaction: holo-[peptidyl-carrier protein] (MNXM1090317) + L-lysine (MNXM1364268) + ATP (MNXM3) = diphosphate (MNXM11) + L-lysyl-[peptidyl-carrier protein] (MNXM1563499) + AMP (MNXM728294)
Not balanced or not checked.

The same reaction in each source database:
- Rhea 82147: holo-[peptidyl-carrier protein] + L-lysine + ATP = L-lysyl-[peptidyl-carrier protein] + AMP + diphosphate
